(R)-pantothenate biosynthesis in Francisella tularensis subsp. tularensis (strain FSC 198)

Class: Cofactor biosynthesis

Sub-pathway: (R)-pantoate from 3-methyl-2-oxobutanoate
Step 1 of 2: 3-methyl-2-oxobutanoate hydroxymethyltransferase, gene panB (FTF1389), UniProt Q14GL1, EC 2.1.2.11
  (6R)-5,10-methylene-5,6,7,8-tetrahydrofolate + 3-methyl-2-oxobutanoate + H2O = 2-dehydropantoate + (6S)-5,6,7,8-tetrahydrofolate [RHEA:11824]
  Cofactors: Mg(2+)
  Location: Cytoplasm
  Evidence for the pathway: by sequence model

Sub-pathway: beta-alanine from L-aspartate
Step 1 of 1: Aspartate 1-decarboxylase, gene panD (FTF1391), UniProt Q14GK9, EC 4.1.1.11
  L-aspartate + H(+) = beta-alanine + CO2 [RHEA:19497]
  Cofactors: pyruvate
  Location: Cytoplasm
  Function: Catalyzes the pyruvoyl-dependent decarboxylation of aspartate to produce beta-alanine.
  Evidence for the pathway: by sequence model

Sub-pathway: (R)-pantothenate from (R)-pantoate and beta-alanine
Step 1 of 1: Pantothenate synthetase, gene panC (FTF1390), UniProt Q14GL0, EC 6.3.2.1
  (R)-pantoate + beta-alanine + ATP = (R)-pantothenate + AMP + diphosphate + H(+) [RHEA:10912]
  Location: Cytoplasm
  Evidence for the pathway: by sequence model
